Automatic matches of the figure's words to Homo sapiens gene names (unchecked): FGF10, VEGFC, CXCL10, CXCL9, FGF9, FGF8, VEGFA, FGF18, FGF7, VEGFB, CXCL11, PGF, FGF17, VTN, FGF22, CXCL6, VEGFD, FGF6, CXCL8, TNF, CXCL5, CXCL3, FGF5, FGF23, CXCL1, TGFB3, CXCL2, CXCL14, PPBP, CXCL13, FGF2, FGF21, PF4, FGF16, FGF20, TGFB1, TGFB2, FGF4, RPS4X, EGF, FGF13, AP1S2, CCL5, FGF3, CCL11, FGF11, FGF12, SERPINE1, FGF19, TGFA, CSF2, CXCL12, FGF14, FGF1

Caption: Schematic diagram illustrating an overview of cellular injury and inflammatory-mediated steps in development of leiomyoma as compared with uterine scar formation caused by mechanical injury (i.e., myomectomy and cesarean delivery). Cellular/tissue injuries and generation of an inflammatory response, either at a small scale (microenvironment) or an extended area (myomectomy/cesarean delivery), result in individual and combined regulatory interactions among several proinflammatory and profibrotic mediators. These mediators, including cytokines, chemokines, growth factors, eicosanoids, proteases, and extracellular matrix (ECM), activate to cause myoblasts and resident fibroblasts to differentiate into myofibroblastic phenotype. In addition, possible participation of fibrocytes, which are derived from bone marrow and through circulation reside at the site of inflammation/injury, as well as the transformation of vascular endothelial cells into mesenchymal cells, exist to transform into myofibroblastic phenotype. Collectively, myofibroblasts are highly responsive to the actions of many of the previously mentioned mediators, including profibrotic cytokines; they produce and deposit various components of ECM that are essential for tissue repair process. Continuous inflammation, excess myofibroblastic transformation, and production of a large quantity of ECM, with concurrently reduced degradation, represent a pathway that leads to development of either leiomyoma and/or scar tissue formation.EGF, endothelial growth factor; FGF, fibroblast growth factor; GM-CSF, granulocyte-macrophage colony-stimulating factor; IGF, insulinlike growth factor; IL, interleukin; LT, leukotriene; MCP, monocyte chemoattractant protein; MIP, macrophage inflammatory protein; MMP, metalloproteinase; PAI, plasminogen activator inhibitor; PG, prostaglandin; RANTES, regulated upon activation, normal T-cell expressed and secreted; TBX, thromboxane; TGF, transforming growth factor; TNF, tumor necrosis factor; TIMP, tissue inhibitor of metalloproteinase; tPA, tissue plasminogen activator; VEGF, vascular endothelial growth factor.
Paper: ERRATA. Semin Reprod Med. 2010 Jul;28(4):345-346. PMC3065201, F1
Pathway figure: Schematic diagram illustrating an overview of cellular injury and inflammatory-mediated steps in development of leiomyoma as compared with uterine scar formation caused by mechanical injury (i.e., myomectomy and cesarean delivery)
